# TSC2 mutation
KEGG variant 7249v1, Homo sapiens
Type: Loss of function
Gene: TSC2  TSC complex subunit 2

[Variations]
  mutations; OmimVar: 191092

[Networks]
  mTOR signaling (nt06522)

[Diseases]
  Lymphangioleiomyomatosis (H00896)
  Tuberous sclerosis complex (H00915)
  Focal cortical dysplasia of Taylor (H01251)

[References]
  Sato T et al. Mutation analysis of the TSC1 and TSC2 genes in Japanese patients with pulmonary lymphangioleiomyomatosis. J Hum Genet 47:20-8 (2002) doi:10.1007/s10038-002-8651-8
  Langkau N et al. TSC1 and TSC2 mutations in tuberous sclerosis, the associated phenotypes and a model to explain observed TSC1/ TSC2 frequency ratios. Eur J Pediatr 161:393-402 (2002) doi:10.1007/s00431-001-0903-7
  Lugnier C et al. Hamartin variants that are frequent in focal dysplasias and cortical tubers have reduced tuberin binding and aberrant subcellular distribution in vitro. J Neuropathol Exp Neurol 68:1136-46 (2009) doi:10.1097/NEN.0b013e3181b9a699
